# Carnitine Synthesis (SMP0000465, PW000016)

Organism: Homo sapiens
Category: Metabolite Pathway / Metabolic

## Description
Carnitine is an ammonium compound that exists in two stereoisomers, of which only L-carnitine is biologically active. Carnitine can be obtained from dietary sources and also biosynthesized. It is necessary for fatty acid oxidation, transporting fatty acids from the cystosol to the mitochondria, where they are broken down via the citric acid cycle to release energy. Carnitine is synthesized from lysine residues in existing proteins. These residues are methylated using lysine methyltransferase enzymes and methyl groups from S-adenosylmethionine, then removed from the protein via hydrolysis. In the next step, the N6,N6,N6-trimethyl-L-lysine is converted to 3-hydroxy-N6,N6,N6-trimethyl-L-lysine t via the mitochondrial enzyme trimethyllysine dioxygenase. The 3-hydroxy-N6,N6,N6-trimethyl-L-lysine is then cleaved to 4-trimethylammoniobutanal and glycine, likely by an aldose identical to serine hydroxymethyltransferase. Next, 4-trimethylammoniobutanal is oxidized by the 4-trimethylaminobutyraldehyde dehydrogenase protein to 4-trimethylammoniobutanoic acid. Finally, 4-trimethylammoniobutanoic acid is transformed into L-carnitine via the enzyme gamma-butyrobetaine dioxygenase. The reactions in the carnitine synthesis pathway occur ubiquitously in the human body with the exception of the last step, as the gamma-butyrobetaine dioxygenase enzyme is found only in the liver and kidney (and at very low levels in the brain). The produced carnitine is then carried to other tissue via a number of transport systems.

## Proteins
Histone-lysine N-methyltransferase SETD7 (SETD7, Q8WTS6); 4-trimethylaminobutyraldehyde dehydrogenase (ALDH9A1, P49189); Serine hydroxymethyltransferase, cytosolic (SHMT1, P34896); Gamma-butyrobetaine dioxygenase (BBOX1, O75936); Trimethyllysine dioxygenase, mitochondrial (TMLHE, Q9NVH6)

## Metabolites
3-Hydroxy-N6,N6,N6-trimethyl-L-lysine; 4-Trimethylammoniobutanal; 4-Trimethylammoniobutanoic acid; Carbon dioxide; Glycine; Hydrogen Ion; L-Carnitine; L-Lysine; N6,N6,N6-Trimethyl-L-lysine; NAD; NADH; Oxoglutaric acid; Oxygen; S-Adenosylhomocysteine; S-Adenosylmethionine; Succinic acid; Water

## Reactions and transport
1. L-Lysine + S-Adenosylmethionine => S-Adenosylhomocysteine + N6,N6,N6-Trimethyl-L-lysine; catalysed by Histone-lysine N-methyltransferase SETD7 (SETD7); EC 2.1.1.43; in Nucleoplasm
2. Oxoglutaric acid + N6,N6,N6-Trimethyl-L-lysine + Oxygen => Carbon dioxide + 3-Hydroxy-N6,N6,N6-trimethyl-L-lysine + Succinic acid; catalysed by Trimethyllysine dioxygenase, mitochondrial (TMLHE); EC 1.14.11.8; in Mitochondrion
3. 3-Hydroxy-N6,N6,N6-trimethyl-L-lysine => 4-Trimethylammoniobutanal + Glycine; catalysed by Serine hydroxymethyltransferase, cytosolic (SHMT1); EC 2.1.2.1; in Cytoplasm
4. 4-Trimethylammoniobutanal + Water + NAD => Hydrogen Ion + 4-Trimethylammoniobutanoic acid + NADH; catalysed by 4-trimethylaminobutyraldehyde dehydrogenase (ALDH9A1); in Cytoplasm
5. Transport: 4-Trimethylammoniobutanoic acid => 4-Trimethylammoniobutanoic acid; in Cytoplasm
6. Oxygen + 4-Trimethylammoniobutanoic acid + Oxoglutaric acid => Carbon dioxide + Succinic acid + L-Carnitine; catalysed by Gamma-butyrobetaine dioxygenase (BBOX1); EC 1.14.11.1; in Cytoplasm

## Linked pathways
Protein degradation via N6,N6,N6-Trimethyl-L-lysine

## References
PMID 9706223, PMID 1962562, PMID 11779497, PMID 11850410, PMID 15815621, PMID 21865298, PMID 23092983, PMID 11431483, PMID 8505317, PMID 9056951